# BCR-ABL1(fusion kinase)-GRB2 complex

Organism: Homo sapiens
Source: CORUM
Cell line: K-562 cell line, HEK293T cells
Purification: coimmunoprecipitation; Identification by mass spectrometry; ha tag
Reference: PMID 23872305

There exist both wild-type and mutant forms of BCR-ABL (PMID: 14559829, 15256422). BCR-ABL1, which is the prototypic ABL1 fusion kinase in chronic myeloid leukemia (CML) and subsets of B-cell ALL (B-ALL), is only sporadically found in T-cell acute lymphoblastic leukemia (T-ALL). BCR-ABL1 activates the SRC family kinases LYN, FGR and HCK in pre-B-cells and these kinases are required for B-ALL induction by BCR-ABL1 in a mouse model. BCR-ABL1 is sensitive to ABL1 kinase inhibitors, and ABL1 inhibitors inhibit the proliferation of leukemic cells expressing these kinases, rendering ABL1 kinase inhibitors attractive therapy for NUP214-ABL1-positive T-ALL. BCR-ABL1 is localized strictly to the cytoplasm. Core interaction partners were identified for BCR-ABL1 (GRB2, SHC1, CRK-I, CBL, p85, STS-1, and SHIP-2) (PMID: 23872305). At the time of annotation no unambiguous Uniprot ID could be found for the BCR-ABL1 fusion kinase. Both Uniprot IDs, ABL1 and BCR, were therefore used for annotation of the complexes.

Subunits (3):
- ABL1 (ABL proto-oncogene 1, non-receptor tyrosine kinase): Tyrosine-protein kinase ABL1
- BCR (BCR activator of RhoGEF and GTPase): Breakpoint cluster region protein
- GRB2 (growth factor receptor bound protein 2): Growth factor receptor-bound protein 2

Functions: protein tyrosine kinase activity; cytoplasm; T cell proliferation; protein tyrosine kinase binding
Disease: BCR-ABL1 is involved in chronic myeloid leukemia (CML) (PMID: 23872305).
Drugs: The multi-kinase inhibitors dasatinib and bosutinib inhibit both ABL and SRC kinases and are used for the treatment of imatinib-resistant and -sensitive BCR-ABL-positive malignancies (PMID: 23872305). BCR-ABL kinase domain inhibition can be used to treat chronic myeloid leukemia. The inhibitors such as imatinib, dasatinib and nilotinib are effective drugs but are resistant to some BCR-ABL mutations. The pan-BCR-ABL kinase inhibitor ponatinib exhibits potent activity against native, T315I, and all other clinically relevant mutants, and showed better inhibition than the previously known inhibitors (PMID: 24236021).
